One subsystem of Feist2007_EcMetabol_flux1 (BioModels MODEL3023609334), a genome-scale metabolic model of Escherichia coli: 4 reactions and 7 genes.

- L Glutamine + H2O -> L Glutamate + Ammonium in the cytosol. glutaminase (EC 3.5.1.2), encoded by pabB or glsA or glsB.
- L Glutamate + H -> 4 Aminobutanoate + CO2 in the cytosol. Glutamate Decarboxylase (EC 4.1.1.15), encoded by gadA or gadB.
- L Glutamate + H2O + Nicotinamide adenine dinucleotide phosphate <-> 2 Oxoglutarate + H + Nicotinamide adenine dinucleotide phosphate reduced + Ammonium in the cytosol. glutamate dehydrogenase NADP (EC 1.4.1.4), encoded by gdhA.
- L Glutamine + H2O -> L Glutamate + Ammonium in the periplasm. glutaminase (EC 3.5.1.2), encoded by ansB.

Subsystem: Glutamate Metabolism